Organism: Homo sapiens
Source: CollecTRI2
Regulator class: transcription cofactor
Content: signed links from curated resources and from text mining of abstracts (ExTRI2); counts in brackets are statements of an increase or a decrease

Activated targets (1):
- MTTP (microsomal triglyceride transfer protein): ExTRI2 (3 up, 0 down); PMID 25921304

Repressed targets (2):
- SIRT3 (sirtuin 3): ExTRI2 (1 up, 1 down); PMID 33273692
- ZEB1 (zinc finger E-box binding homeobox 1): ExTRI2; PMID 29778661

Targets with no sign in the literature, given a positive sign by the database's default rules (1):
- HDAC1 (histone deacetylase 1): ExTRI2; PMID 30670829

Regulator: SAP18 (Sin3A associated protein 18)
